Candidate Homo sapiens genes, from OCR of the figure and alias matching: MT1A, MT3

Caption: Heatmap depicting transcript levels of key biosynthetic genes in the phenylpropanoid pathway across four M. laevigata. Genes include: phenylalanine ammonia-lyase (PAL), cinnamate 4-hydroxylase (C4H), 4-coumarate:CoA ligase (4CL), chalcone synthase (CHS), chalcone isomerase (CHI), flavanone 3-hydroxylase (F3H), flavonoid 3′-hydroxylase (F3′H), flavonoid 3′,5′-hydroxylase (F3′5′H), dihydroflavonol 4-reductase (DFR), anthocyanidin synthase (ANS), and UDP-glucose flavonoid 3-O-glucosyltransferase (UFGT)
Paper: Integrated Multi-Omics Approaches Provide Novel Insights into the Mechanisms Underlying Signature Flavor Development in Mulberry Fruits. Jiamei He, et al. Foods. 2025 Oct;14(19). PMC12523777, F5
Pathway figure: Heatmap depicting transcript levels of key biosynthetic genes in the phenylpropanoid pathway across four M
